Model illustrating how nicotine plus a HFD could exacerbate HFD-induced hepatic steatosis in obese mice
Additive Effects of Nicotine and High-Fat Diet on Hepatic Steatosis in Male Mice. Theodore C. Friedman, et al. Endocrinology. 2012 Dec;153(12):5809-5820. PMC3512067, F5

Model illustrating how nicotine plus a HFD could exacerbate HFD-induced hepatic steatosis in obese mice. Nicotine plus a HFD promotes abdominal lipolysis, resulting in FFA release from adipose tissue into the circulation, thereby contributing to the buildup of lipids as triglyceride (TG) in the liver. In addition, nicotine plus a HFD may also promote de novo lipogenesis through inactivation of AMPK and activation of its downstream target ACC, leading to the development of hepatic steatosis. Inactivation of AMPK can also stimulate lipogenesis through up-regulation of key genes in the lipogenic pathway such as fatty acid synthase (FAS) and ACC by activating the transcription factor sterol regulatory element binding protein-1c (SREBP-1c). Intrahepatic lipid accumulation can also trigger hepatocellular apoptosis through generation of oxidative stress coupled with activation of JNK-mediated apoptotic signaling. AMPK inactivation could further sensitize liver cells to nicotine plus HFD-induced apoptosis.

Possible Mus musculus genes, matched automatically to the figure's text: Acc, Fas, Tg
